GNPNAT1 (Homo sapiens): relations recorded in Recon X
The pairs below are inferred automatically from reactions and complexes. Any citations are for those, not for the pair itself.

GNPNAT1 catalyses a step that follows the step catalysed by AACS [PMID 10843999, 12623130]; ACAT2 [PMID 15733928]; ACLY [PMID 1371749, 2295639, 18675810, 22102020, 22718913, 23932781 and 4 more]; ACOT12 [PMID 238571, 2901103, 10843999, 14086739]; ACSS2 [PMID 10843999, 12623130, 18675810]; AMDHD2 [PMID 18675810, 21073341, 22692205]; CHAT [PMID 10861222]; FASN [PMID 11756679, 15507492]; GFPT1 [PMID 1460020, 10198162, 11842094, 18675810, 21310273]; GFPT2 [PMID 1460020, 10198162, 11842094, 18675810, 21310273]; HK1; HK2; HK3; HKDC1; MLYCD [PMID 10455107]; SLC33A1 [PMID 12739170].
GNPNAT1 catalyses a step that precedes the step catalysed by AACS [PMID 7061490, 10843999, 12623130, 18675810, 20102333, 23396451]; ACAT2 [PMID 15733928]; ACLY [PMID 1371749, 2295639, 18675810, 22102020, 22718913, 23932781 and 4 more]; ACOT12 [PMID 238571, 2901103, 10843999, 14086739]; ACOT6 [PMID 9153233, 10092594, 10578051, 10817395, 10944470, 11013297 and 4 more]; ACP2 [PMID 3741411, 6884990, 10884298, 12239217, 12543708, 15026425]; ACP3 [PMID 3741411, 6884990, 10884298, 12239217, 12543708, 15026425]; ACP5 [PMID 3741411, 6884990, 10884298, 12239217, 12543708, 15026425]; ACP6 [PMID 3741411, 6884990, 10884298, 12239217, 12543708, 15026425]; ACSBG2 [PMID 10954726, 12975357, 16371355, 16868315, 17762044, 18675810]; ACSL1 [PMID 1531127, 10548543, 15292367, 17379924, 17681178, 18675810]; ACSL3 [PMID 1531127, 10548543, 11889465, 12525535, 15292367, 17379924 and 4 more]; ACSL4 [PMID 11889465, 12525535, 15292367, 18003621, 18675810, 28193492]; ACSL5 [PMID 1531127, 10548543, 17379924, 17681178, 18675810]; ACSS2 [PMID 10843999, 12623130, 18675810]; ALDH1A3 [PMID 6884990, 12810727]; ALDH3A1 [PMID 6884990, 12810727]; ALDH3B1 [PMID 6884990, 12810727]; ALDH3B2 [PMID 6884990, 12810727]; ALPG [PMID 3741411, 6884990, 10884298, 12239217, 12543708, 15026425]; ALPI [PMID 3741411, 6884990, 10884298, 12239217, 12543708, 15026425]; ALPL [PMID 3741411, 6884990, 10884298, 12239217, 12543708, 15026425]; ALPP [PMID 3741411, 6884990, 10884298, 12239217, 12543708, 15026425]; AMDHD2; BAAT [PMID 9153233, 10092594, 10578051, 10817395, 10884298, 10944470 and 6 more].
GNPNAT1 catalyses a step that precedes the step catalysed by CHAT [PMID 10861222]; CPT1A [PMID 44, 3955080, 7551818, 7977144, 8214594, 8491807 and 29 more]; CPT1B [PMID 44, 3955080, 7551818, 7977144, 8214594, 8491807 and 29 more]; CPT1C [PMID 44, 3955080, 7551818, 7977144, 8214594, 8491807 and 28 more]; CPT2 [PMID 44, 1528846, 3955080, 7551818, 7977144, 8214594 and 29 more]; ENPP1 [PMID 3741411, 6884990, 10884298, 12239217, 12543708, 15026425]; FASN [PMID 11756679, 15507492]; GLYCTK [PMID 4561013, 12815048]; GPD2 [PMID 1924964, 2009071, 2884217, 7341659, 10843999]; IDH1 [PMID 1735445, 1988962, 2355017, 6361812, 7892212]; IDH2 [PMID 1735445, 1988962, 2355017, 6361812, 7892212]; LEFTY1 [PMID 438652, 6173037, 10749848, 10884298, 15026425]; NUDT12 [PMID 3741411, 6884990, 10884298, 12239217, 12543708, 15026425]; PGM3 [PMID 11004509, 12174217, 18675810]; PYCR1 [PMID 438652, 6173037, 10749848, 10884298, 15026425]; PYCR2 [PMID 438652, 6173037, 10749848, 10884298, 15026425]; PYCR3 [PMID 438652, 6173037, 10749848, 10884298, 15026425]; SLC25A16 [PMID 11158296, 14598172, 17242360, 18675810, 32234503]; SLC27A2 [PMID 10198260, 10479480, 10749848, 11591435, 11980911, 16357361 and 6 more]; SLC27A3 [PMID 16357361, 16868315, 17495600, 17901542]; SLC27A4 [PMID 9, 2009, 10518211, 12856180, 15653672, 16357361 and 4 more]; SLC27A5 [PMID 10479480, 10749848, 11980911, 16357361, 16868315, 17495600 and 2 more]; SLC27A6 [PMID 16357361, 16868315, 17495600, 17901542].
GNPNAT1 controls consumption of D-glucosamine 6-phosphate; acetyl-CoA(4-) [PMID 18675810].
GNPNAT1 controls production of N-acetyl-D-glucosamine 6-phosphate(2-) [PMID 18675810]; coenzyme A(4-) [PMID 18675810].